Protein: MALT1 (MALT1 paracaspase)
Organism: Homo sapiens
Source: PhosphoSitePlus regulatory sites
Protein type: Adaptor/scaffold; Apoptosis; EC 3.4.22.-; Ligase; Nuclear export; Protease; UBIQUITIN LIGASE; Ubiquitin conjugating system
UniProt: Q9UDY8

Modified sites with a known effect (15):
- S570 phosphorylation: PIQGTEYsAESLVRN | domain Peptidase_C14 | process: carcinogenesis, induced; cell growth, induced; transcription, induced; signaling pathway regulation | note: activates transcription of NF-kB | PMID 31644910
- S573 phosphorylation: GTEYSAEsLVRNLQW | domain Peptidase_C14 | process: carcinogenesis, induced; cell growth, induced; transcription, induced; signaling pathway regulation | note: activates transcription of NF-kB | PMID 31644910
- K644 ubiquitylation: LDLDIDPkDANKGTP | domain MALT1_Ig | function: protein degradation; protein stabilization; molecular association, regulation; protein processing; protein conformation; enzymatic activity, induced | process: carcinogenesis, induced; cell growth, induced; transcription, induced | protein binding: IKKA (induced); MALT1 (induced) | note: MALT1 auto-cleavage at R149, MALT1 oligomerization;  conformational changes in the loop connecting K644 to Y657 and the active site; size exclusion chromatography, induces NF-kB, IL-2 activation; activation of NF-kB pathway and IL-2 induction; monomeric ubiquitin binds to the Ig3 domain, transcription and secretion of IL-2 | PMID 17948050; 23416615; 28052131; 31980531
- K648 ubiquitylation: IDPKDANkGTPEETG | domain MALT1_Ig | function: protein degradation; molecular association, regulation | protein binding: IKKA (induced) | note: activation of NF-kB pathway and IL-2 induction | PMID 17948050
- K661 ubiquitylation: TGSYLVSkDLPKHCL | domain MALT1_Ig | function: protein degradation; molecular association, regulation | protein binding: IKKA (induced) | note: activation of NF-kB pathway and IL-2 induction | PMID 17948050
- K665 ubiquitylation: LVSKDLPkHCLYTRL | domain MALT1_Ig | function: protein degradation; molecular association, regulation | protein binding: IKKA (induced) | note: activation of NF-kB pathway and IL-2 induction | PMID 17948050
- K677 ubiquitylation: TRLSSLQkLKEHLVF | domain MALT1_Ig | function: protein degradation; molecular association, regulation | protein binding: IKKA (induced) | note: activation of NF-kB pathway and IL-2 induction | PMID 17948050
- K679 ubiquitylation: LSSLQKLkEHLVFTV | domain MALT1_Ig | function: protein degradation; molecular association, regulation | protein binding: IKKA (induced) | note: activation of NF-kB pathway and IL-2 induction | PMID 17948050
- K702 ubiquitylation: LEDTVEDkQEVNVGK | domain MALT1_Ig | function: protein degradation; molecular association, regulation | protein binding: IKKA (induced) | note: activation of NF-kB pathway and IL-2 induction | PMID 17948050
- K709 ubiquitylation: KQEVNVGkPLIAKLD | domain MALT1_Ig | function: protein degradation; molecular association, regulation | protein binding: IKKA (induced) | note: activation of NF-kB pathway and IL-2 induction | PMID 17948050
- K714 ubiquitylation: VGKPLIAkLDMHRGL | domain MALT1_Ig | function: protein degradation; molecular association, regulation | protein binding: IKKA (induced) | note: activation of NF-kB pathway and IL-2 induction | PMID 17948050
- K724 ubiquitylation: MHRGLGRkTCFQTCL | function: protein degradation; molecular association, regulation | protein binding: IKKA (induced) | note: activation of NF-kB pathway and IL-2 induction | PMID 17948050
- S814 phosphorylation: TTDEIPFsFSDRLRI | process: carcinogenesis, induced; cell growth, induced; transcription, induced; signaling pathway regulation | note: activates transcription of NF-kB | PMID 31644910
- S816 phosphorylation: DEIPFSFsDRLRISE | process: carcinogenesis, induced; cell growth, induced; transcription, induced; signaling pathway regulation | note: activates transcription of NF-kB | PMID 31644910
- K824 ubiquitylation: DRLRISEk_______ | function: protein degradation; molecular association, regulation | protein binding: IKKA (induced) | note: activation of NF-kB pathway and IL-2 induction | PMID 17948050
